Ortholog: voltage-dependent calcium channel R type alpha-1E
KEGG ortholog K04852
Symbol: CACNA1E, CAV2.3

## Pathways
MAPK signaling pathway (map04010)
Calcium signaling pathway (map04020)
Type II diabetes mellitus (map04930)

## Diseases
Early infantile epileptic encephalopathy (H00606)

## Functional classification
KEGG Orthology (KO) > Brite Hierarchies > Protein families: signaling and cellular processes > Ion channels
Ion channels > Voltage-gated cation channels > Calcium channel, voltage-gated (Cav)

## Genes in model organisms
Homo sapiens (human): CACNA1E
Mus musculus (house mouse): Cacna1e
Rattus norvegicus (rat): Cacna1e
Danio rerio (zebrafish): cacna1ea, cacna1eb

## Cross-references
GO: 0005245
TC: 1.A.1.11.3

## References
Kamp MA et al. Presynaptic 'Ca2.3-containing' E-type Ca channels share dual roles during neurotransmitter release. Eur J Neurosci 21:1617-25 (2005) doi:10.1111/j.1460-9568.2005.03984.x
